Insulin effects increased synthesis of Xylulose-5-Phosphate
Signed pathway graph from Reactome. Organism: Homo sapiens.

Neuberg ester activates or gives rise to (+) D-Erythrose 4-phosphate; D-Xylulose 5-phosphate; D-Glyceraldehyde 3-phosphate; Sedoheptulose 7-phosphate
TALDO1 activates or gives rise to (+) Sedoheptulose 7-phosphate
transketolase dimer activates or gives rise to (+) D-Xylulose 5-phosphate
D-Glyceraldehyde 3-phosphate activates or gives rise to (+) Ribose 5-phosphate; D-Erythrose 4-phosphate; D-Xylulose 5-phosphate
D-Erythrose 4-phosphate activates or gives rise to (+) D-Glyceraldehyde 3-phosphate; Sedoheptulose 7-phosphate
Sedoheptulose 7-phosphate activates or gives rise to (+) Ribose 5-phosphate; D-Xylulose 5-phosphate

Genes (1): TALDO1